Protein: PIN1 (peptidylprolyl cis/trans isomerase, NIMA-interacting 1)
Organism: Homo sapiens
Source: PhosphoSitePlus regulatory sites
Protein type: EC 5.2.1.8; Isomerase; Nuclear receptor co-regulator
UniProt: Q13526

Modified sites with a known effect (8):
- K6 sumoylation: __MADEEkLPPGWEK | function: protein degradation; molecular association, regulation; enzymatic activity, inhibited | process: carcinogenesis, inhibited; cell growth, inhibited; transcription, inhibited | protein binding: FOXM1 (disrupted) | note: inhibits cyclin D1 stability | PMID 23633483
- S16 phosphorylation: PGWEKRMsRSSGRVY | domain WW | function: protein degradation; molecular association, regulation; ubiquitination; intracellular localization; phosphorylation | process: cell cycle regulation | protein binding: BORA (disrupted); PPP1R2 (induced) | PMID 11723108; 18062707; 22158035; 23090969; 23970419
- Y23 phosphorylation: SRSSGRVyYFNHITN | domain WW | function: molecular association, regulation | process: cell cycle regulation | protein binding: KIF20B (induced) | note: regulates association to phosphopeptides; in vitro and in vivo | PMID 10037602; 11470801
- K63 sumoylation: RCSHLLVkHSQSRRP | domain Rotamase | function: protein degradation; enzymatic activity, inhibited | process: carcinogenesis, inhibited; cell growth, inhibited; transcription, inhibited | note: inhibits cyclin D1 stability | PMID 23633483
- S65 phosphorylation: SHLLVKHsQSRRPSS | domain Rotamase | function: protein stabilization | PMID 16118204
- S71 phosphorylation: HSQSRRPsSWRQEKI | domain Rotamase | function: protein degradation; molecular association, regulation; ubiquitination; intracellular localization; enzymatic activity, inhibited; activity, inhibited | process: cell cycle regulation; carcinogenesis, inhibited; cell motility, inhibited; transcription, inhibited | protein binding: CPEB (induced) | note: Pin1 induces CPEB ubiquitination and degradation. ; inhibits nuclear localization and centrosome amplification | PMID 21497122; 23090969; 26387736
- S115 phosphorylation: SQFSDCSsAKARGDL | domain Rotamase | function: protein stabilization; ubiquitination | process: carcinogenesis, induced; cell growth, induced; transcription, induced | note: inhibits ubiquitination (PIN1 mono-ubiquitination at Lys117 ) | PMID 34048060
- S138 phosphorylation: QKPFEDAsFALRTGE | domain Rotamase | function: intracellular localization | process: cell cycle regulation; transcription, induced | PMID 22566623; 34052323
